# Direclidine
KEGG drug group DG03373

Class
* Neuropsychiatric agent
* DG01490  Muscarinic cholinergic receptor agonist

Members
* D13221  Direclidine (USAN/INN)
* D13222  Direclidine citrate (USAN)
